A drug

## Properties
  Formula: C9H12ClN3O4S2
  Exact mass: 324.9958
  Mol weight: 325.80

## Efficacy
  Diuretic

## Class
  Cardiovascular agent
  DG03231  Antihypertensive
  DG01749  Thiazide diuretic
  DG01690  Sulfonamide diuretic
  DG01749  Thiazide diuretic

Name of this drug: Ethiazide (JAN/INN)
KEGG drug D01247

## Classification
  Drug groups > Cardiovascular agent > DG03231  Antihypertensive > DG01749  Thiazide diuretic
  Drug groups > Cardiovascular agent > DG01690  Sulfonamide diuretic > DG01749  Thiazide diuretic

## Comment
  Thiazides

## Cross-references
  CAS: 1824-58-4
  PubChem: 7848310
  ChEBI: 31566
  LigandBox: D01247
  J-GLOBAL: J3.682J
